MAGED2 (melanoma antigen family D, 2)
Signalling relations curated in SPIKE. Organism: Homo sapiens.

- Upstream: ATR regulates (effect not stated) MAGED2 by phosphorylation. Stokes et al (Comb Lab) [Stokes 2007, PMID 18077418]
- Upstream: ATM regulates (effect not stated) MAGED2 by phosphorylation [Matsuoka 2007, PMID 17525332]
- Interacts with: ATG2A (IP) [PMID 20562859]; GSTK1 (IP) [PMID 17353931]; PHLDA3 (IP) [PMID 17353931]; EEF1A1 (IP) [PMID 16169070]; DUSP26 (IP) [PMID 17353931]; RAB5IF (IP) [PMID 17353931]; CCR5 (Y2H) [PMID 17145710]; TSC22D1 (Y2H) [PMID 17145710, 17353931]